MNXR147598: propane-1,2-diol:NADP+ oxidoreductase

Reaction: propane-1,2-diol (MNXM1364595) + NADP(+) (MNXM5) = H(+) (MNXM1) + (S)-lactaldehyde (MNXM732880) + NADPH (MNXM738702)
Mass and charge balanced.
Compounds:
- propane-1,2-diol (MNXM1364595; chebi:16997), C3H8O2, charge 0, SMILES CC(O)CO
- NADP(+) (MNXM5; chebi:58349), C21H25N7O17P3, charge -3, SMILES NC(=O)C1=CC=C[N+]([C@@H]2O[C@H](COP(=O)([O-])OP(=O)([O-])OC[C@H]3O[C@@H](N4C=NC5=C4N=CN=C5N)[C@H](OP(=O)([O-])[O-])[C@@H]3O)[C@@H](O)[C@H]2O)=C1
- H(+) (MNXM1; mnx:PROTON), H, charge 1, SMILES [H+]
- (S)-lactaldehyde (MNXM732880; chebi:18041), C3H6O2, charge 0, SMILES C[C@H](O)C=O
- NADPH (MNXM738702; chebi:57783), C21H26N7O17P3, charge -4, SMILES NC(=O)C1=CN([C@@H]2O[C@H](COP(=O)([O-])OP(=O)([O-])OC[C@H]3O[C@@H](N4C=NC5=C4N=CN=C5N)[C@H](OP(=O)([O-])[O-])[C@@H]3O)[C@@H](O)[C@H]2O)C=CC1
EC numbers: 1.1.1.21 (aldose reductase); 1.1.1.55 (lactaldehyde reductase (NADPH)); 1.3.1.20 (trans-1,2-dihydrobenzene-1,2-diol dehydrogenase)

The same reaction in each source database:
- KEGG R02259 (propane-1,2-diol:NADP+ oxidoreductase): Propane-1,2-diol + NADP+ <=> (S)-Lactaldehyde + NADPH + H+
- Rhea 15885: propane-1,2-diol + NADP(+) = (S)-lactaldehyde + NADPH + H(+)
- SABIO-RK 2227: NADP+ + 1,2-Propanediol = H+ + NADPH + L-Lactaldehyde
- ModelSEED rxn01617 (Propane-1,2-diol:NADP+ oxidoreductase; R02259): NADP + 1,2-Propanediol = NADPH + H+ + L-Lactaldehyde
